MNXR201795: reaction in the MetaNetX namespace

Reaction: N(omega),N(omega)-dimethyl-L-arginine (MNXM4046) [side 1] + L-ornithine (MNXM741175) [side 2] = N(omega),N(omega)-dimethyl-L-arginine (MNXM4046) [side 2] + L-ornithine (MNXM741175) [side 1]
Mass and charge balanced. Transport between compartments.

The same reaction in each source database:
- Rhea 72819: N(omega),N(omega)-dimethyl-L-arginine(in) + L-ornithine(out) = N(omega),N(omega)-dimethyl-L-arginine(out) + L-ornithine(in)
